Adrenal steroidogenic pathway in 21-hydroxylase deficiency congenital adrenal hyperplasia
Improved Performance of Newborn Screening for Congenital Adrenal Hyperplasia Using 21-deoxycortisol Measurement. Sarah E Lawrence, et al. J Endocr Soc. 2026 Jan;10(1). PMC12699020, F1

Adrenal steroidogenic pathway in 21-hydroxylase deficiency congenital adrenal hyperplasia. Steroids measured in the second tier of the proposed CAH screening algorithm are shown in bold. The enzymes and factors indicated: P450scc, cholesterol side-chain cleavage enzyme (CYP11A1); StAR steroidogenic acute regulatory protein; 3βHSD2, 3β-hydroxysteroid dehydrogenase type 2 (HSD3B2); P450c21, steroid 21-hydroxylase (CYP21A2); P450c11β, 11β-hydroxylase (CYP11B1); P450c11AS, aldosterone synthase (CYP11B2); P450c17, 17α-hydroxylase/17,20-lyase (CYP17A1); b5, cytochrome b5; 17βHSD3/5, 17β-hydroxysteroid dehydrogenase, type 3 or 5 (HSD17B3); P450c11β, (CYP11B1); DHEA dehydroepiandrostenedione

Possible Homo sapiens genes, matched automatically to the figure's text: CYP11A1, HSD3B2, CYP17A1, CYP21A2, CYP11B1, HSD17B3, CYP11B2
